EC 2.5.1.112: adenylate dimethylallyltransferase (ADP/ATP-dependent)

Other names: adenylate isopentenyltransferase; cytokinin synthase; isopentenyltransferase
Class: Transferases (EC 2.-.-.-) > Transferring alkyl or aryl groups, other than methyl groups (EC 2.5.-.-) > Transferring alkyl or aryl groups, other than methyl groups (EC 2.5.1.-)
Reaction catalysed:
- dimethylallyl diphosphate + ADP = N(6)-(dimethylallyl)adenosine 5'-diphosphate + diphosphate
- dimethylallyl diphosphate + ATP = N(6)-(dimethylallyl)adenosine 5'-triphosphate + diphosphate
Rhea reactions: dimethylallyl diphosphate + ADP = N(6)-(dimethylallyl)adenosine 5'-diphosphate + diphosphate (RHEA:36327); dimethylallyl diphosphate + ATP = N(6)-(dimethylallyl)adenosine 5'-triphosphate + diphosphate (RHEA:36331)
Comments:
- Involved in the biosynthesis of cytokinins in plants.
- The IPT4 isoform from the plant Arabidopsis thaliana is specific for ADP and ATP.
- Other isoforms, such as IPT1 from Arabidopsis thaliana and the enzyme from the common hop, Humulus lupulus, also have a lower activity with AMP (cf. EC 2.5.1.27).
- Formerly EC 2.5.1.n4.
Cofactors recorded on its proteins: Mg(2+) (2)

Swiss-Prot proteins (8 in 2 organisms):
- Arabidopsis thaliana (Mouse-ear cress): IPT1 (Q94ID3), IPT3 (Q93WC9), IPT4 (Q9SB60), IPT5 (Q94ID2), IPT6 (Q9C6L1), IPT7 (Q94ID1), IPT8 (Q9LJL4)
- Humulus lupulus (European hop): AIPT (Q5GHF7)
